Pathway: alpha-ribazole biosynthesis
Organism: Escherichia coli O17:K52:H18 (strain UMN026 / ExPEC)

Class: Nucleoside biosynthesis

Sub-pathway: alpha-ribazole from 5,6-dimethylbenzimidazole
Step 1 of 2: Nicotinate-nucleotide--dimethylbenzimidazole phosphoribosyltransferase, gene cobT (ECUMN_2327), UniProt B7NC25, EC 2.4.2.21
  5,6-dimethylbenzimidazole + nicotinate beta-D-ribonucleotide = alpha-ribazole 5'-phosphate + nicotinate + H(+) [RHEA:11196]
  Function: Catalyzes the synthesis of alpha-ribazole-5'-phosphate from nicotinate mononucleotide (NAMN) and 5,6-dimethylbenzimidazole (DMB).
  Evidence for the pathway: by sequence model
